Organism: Homo sapiens

Regulation collected from pathway and interaction resources:
FOXP3 (Forkhead box protein P3) regulates transcription of [this gene product] [HTRIdb; PMID 20554955]

Intercellular roles and location: adhesion, cell adhesion, cell surface, intracellular, plasma membrane, plasma membrane transmembrane, transmembrane, transmembrane predicted

Target: CDHR1
Identifier: Q96JP9
Protein name: Cadherin-related family member 1